4-farnesyl-3,5-dihydroxy-6-methylphthalide + S-adenosyl-L-methionine = 4-farnesyl-3,5-dihydroxy-6-methoxylphthalide + S-adenosyl-L-homocysteine + H(+)
Rhea reaction RHEA:81847

Left side:
- 4-farnesyl-3,5-dihydroxy-6-methylphthalide: CHEBI:167386; formula C24H32O4, charge 0; SMILES CC(C)=CCC/C(C)=C/CC/C(C)=C/Cc1c(O)c(C)c2c(c1O)C(=O)OC2
- S-adenosyl-L-methionine [S-adenosyl-L-methionine zwitterion]: CHEBI:59789; formula C15H23N6O5S, charge 1; SMILES C[S+](CC[C@H]([NH3+])C(=O)[O-])C[C@H]1O[C@@H](n2cnc3c(N)ncnc32)[C@H](O)[C@@H]1O
Right side:
- 4-farnesyl-3,5-dihydroxy-6-methoxylphthalide: CHEBI:231833; formula C25H34O4, charge 0; SMILES COc1c(C)c2c(c(O)c1C/C=C(\C)CC/C=C(\C)CCC=C(C)C)C(=O)OC2
- S-adenosyl-L-homocysteine [S-adenosyl-L-homocysteine zwitterion]: CHEBI:57856; formula C14H20N6O5S, charge 0; SMILES Nc1ncnc2c1ncn2[C@@H]1O[C@H](CSCC[C@H]([NH3+])C(=O)[O-])[C@@H](O)[C@H]1O
- H(+) [hydron]: CHEBI:15378; formula H, charge 1; SMILES [H+]
Reaction SMILES (left to right): CC(C)=CCC/C(C)=C/CC/C(C)=C/CC1=C(O)C2=C(COC2=O)C(C)=C1O.C[S+](CC[C@H]([NH3+])C(=O)[O-])C[C@H]1O[C@@H](N2C=NC3=C2N=CN=C3N)[C@H](O)[C@@H]1O>>COC1=C(C)C2=C(C(=O)OC2)C(O)=C1C/C=C(\C)CC/C=C(\C)CCC=C(C)C.NC1=NC=NC2=C1N=CN2[C@@H]1O[C@H](CSCC[C@H]([NH3+])C(=O)[O-])[C@@H](O)[C@H]1O.[H+]
Status: approved, chemically balanced.
Comment: FDHMP = CHEBI:167386 MFDHMP = CHEBI:231833

Enzymes curated in Swiss-Prot (2 proteins, 1 organisms):
- Penicillium brevicompactum: mpaG', O-methyltransferase mpaG' (A0A0B5L781; physiological direction left-to-right; experimental; PMID:39150221); mpaG, O-methyltransferase mpaG (F1DBB3; physiological direction left-to-right; by similarity)

Literature: PMID:39150221
